Pathway: dimethylallyl diphosphate biosynthesis
Organism: Ehrlichia sennetsu (strain ATCC VR-367 / Miyayama) (Neorickettsia sennetsu)

Class: Isoprenoid biosynthesis

Sub-pathway: dimethylallyl diphosphate from (2E)-4-hydroxy-3-methylbutenyl diphosphate
Step 1 of 1: 4-hydroxy-3-methylbut-2-enyl diphosphate reductase, gene ispH (NSE_0438), UniProt Q2GDX3, EC 1.17.7.4
  isopentenyl diphosphate + 2 oxidized [2Fe-2S]-[ferredoxin] + H2O = (2E)-4-hydroxy-3-methylbut-2-enyl diphosphate + 2 reduced [2Fe-2S]-[ferredoxin] + 2 H(+) [RHEA:24488]
  dimethylallyl diphosphate + 2 oxidized [2Fe-2S]-[ferredoxin] + H2O = (2E)-4-hydroxy-3-methylbut-2-enyl diphosphate + 2 reduced [2Fe-2S]-[ferredoxin] + 2 H(+) [RHEA:24825]
  Cofactors: [4Fe-4S] cluster
  Function: Catalyzes the conversion of 1-hydroxy-2-methyl-2-(E)-butenyl 4-diphosphate (HMBPP) into a mixture of isopentenyl diphosphate (IPP) and dimethylallyl diphosphate (DMAPP). Acts in the terminal step of the DOXP/MEP pathway for isoprenoid precursor biosynthesis.
  Evidence for the pathway: by sequence model
